MNXR205737: reaction in the MetaNetX namespace

Reaction: S-adenosyl-L-homocysteine (MNXM1102167) + tRNA-Containing-N2-Methylguanine (MNXM1563850) + H(+) (MNXM1) = S-adenosyl-L-methionine (MNXM1363767) + tRNA-Guanine (MNXM1563853)
Mass and charge balanced.
Compounds:
- S-adenosyl-L-homocysteine (MNXM1102167; chebi:57856), C14H20N6O5S, charge 0, SMILES NC1=NC=NC2=C1N=CN2[C@@H]1O[C@H](CSCC[C@H]([NH3+])C(=O)[O-])[C@@H](O)[C@H]1O
- tRNA-Containing-N2-Methylguanine (MNXM1563850; vmhM:M03061), C21H32N5O20P3*2, charge 0, SMILES [*][C@@H]1O[C@H](COP(=O)(O)O[C@H]2[C@@H](O)[C@H](N3C=NC4=C3N=C(NC)NC4=O)O[C@@H]2COP(=O)(O)O[C@H]2[C@@H](O)[C@H]([*])O[C@@H]2COP(=O)(O)O)[C@@H](O)[C@H]1O
- H(+) (MNXM1; mnx:PROTON), H, charge 1, SMILES [H+]
- S-adenosyl-L-methionine (MNXM1363767; chebi:59789), C15H23N6O5S, charge 1, SMILES C[S+](CC[C@H]([NH3+])C(=O)[O-])C[C@H]1O[C@@H](N2C=NC3=C2N=CN=C3N)[C@H](O)[C@@H]1O
- tRNA-Guanine (MNXM1563853; vmhM:M03084), C20H30N5O20P3*2, charge 0, SMILES [*][C@@H]1O[C@H](COP(=O)(O)O[C@H]2[C@@H](O)[C@H](N3C=NC4=C3N=C(N)NC4=O)O[C@@H]2COP(=O)(O)O[C@H]2[C@@H](O)[C@H]([*])O[C@@H]2COP(=O)(O)O)[C@@H](O)[C@H]1O

The same reaction in each source database:
- VMH HMR_9519: h + S-Adenosyl-L-homocysteine + tRNA-Containing-N2-Methylguanine => S-Adenosyl-L-methionine + tRNA-Guanine
